Organism: Escherichia coli K-12

Components:
- mdtP (Multidrug resistance outer membrane protein MdtP, UniProt P32714)
- mdtO (Multidrug resistance protein MdtO, UniProt P32715)
- mdtN (Multidrug resistance protein MdtN, UniProt P32716)

Evidence: biological system reconstruction evidence based on inference from background scientific knowledge used in manual assertion (ECO:0005547)

Complex: SdsRQP multidrug transport complex
Complex Portal accession: CPX-6021
Also called: sdsRQP complex; Sulfa drug sensitivity complex; MdtNOP complex

Potential sulfa drug efflux pump.

Properties: The outer membrane factor proteins probably form homotrimeric 12 stranded beta-barrel-type pores in the outer membrane through which the solutes pumped out of the cytoplasm or cytoplasmic membrane pass in response to the energy-coupled export process catalyzed by the cytoplasmic membrane permease.

Gene Ontology: membrane (GO:0016020); transmembrane transporter activity (GO:0022857); transmembrane transport (GO:0055085); transporter complex (GO:1990351)